Predicted human protein complexes, hu.MAP 2.0, confidence level 1 of 5 (1 is the highest)

Complex 05901: GSTA1, GSTA3
Complex 05904: CRNKL1, XAB2, ISY1, PPIE, AQR
Complex 05951: SF3A3, SF3A1
Complex 05962: PPP2R1A, PPP2CA
Complex 05974: NUP107, NUP133
Complex 06101: CCT6A, CCT6B, CCT4, CCT3, CCT5, CCT8, TCP1, CCT7, CCT2
Complex 06102: CRYGB, CRYGC
Complex 06109: SMARCD1, SMARCD2, SMARCE1, SMARCC1, ACTL6A
Complex 06151: TPM3, TPM4, TPM1
Complex 06175: DDX19A, DDX25
Complex 06192: NPLOC4, UFD1
Complex 06196: GRAP2, USP8
Complex 06199: OBP2A, OBP2B
Complex 06210: WDR18, TEX10, PELP1
Complex 06219: MAGEA1, ANKHD1, MAGEB3
Complex 06229: WBP11, PQBP1
Complex 06233: MRRF, MRRFP1
Complex 06247: MIF4GD, CTIF
Complex 06307: SNRPA1, SNRPD1
Complex 06326: RPL35A, RPL6
Complex 06382: TCEAL1, USP11
Complex 06403: DSN1, NSL1
Complex 06427: RRAGD, RRAGA
Complex 06428: TGIF2LY, TGIF2LX
Complex 06434: CTR9, PAF1
Complex 06437: EEF1A1, EEF1B2, VARS1, EEF1G, EEF1D
Complex 06444: RANBP10, RMND5A, YPEL5, WDR26
Complex 06474: WASHC2A, CAPZA2, CAPZB
Complex 06532: MORC2, MORC1
Complex 06603: STAT5B, STAT5A
Complex 06689: CCNE1, CCNA2, CDK2
Complex 06800: GTF2E1, GTF2E2
Complex 06828: CSNK2A2, CSNK2A1, CSNK2B
Complex 06831: CNOT3, CNOT7, CNOT9, CNOT1
Complex 06861: EXOSC3, EXOSC5
Complex 06875: NFKBIA, RELA
Complex 06886: IGLL5, IGLC3
Complex 06904: GRK2, GRK3
Complex 06916: CLTA, CLTC
Complex 06951: PYCR2, PYCR1